Text mining of the figure suggests these Homo sapiens genes: SLC45A2, FOXH1, FASTK, FADS2

Caption: (a) Biochemical cycle of myosin, showing the conformation of the head domain that corresponds to each chemical state. M labels the point of attachment of the head to the thick filament and A labels the binding site on the thin filament. Because of the fast reactions, only the three states boxed in white are populated to a significant degree. Note that there are variations of this reaction scheme that do not substantially change the model; e.g., the binding rate could be limited by the rate at which M⋅ADP⋅Pi is created by hydrolysis of M⋅ATP. (b) Because of the linear elastic element in the myosin neck, the free energy of attached states varies quadratically with the displacement x of A relative to M (the elastic strain of A·M·ADP⋅Pi is taken to be zero at x = 0). The gray arrows indicate the typical reaction pathway of a myosin molecule when the thin filament is propelled by an ensemble of motor proteins.
Paper: Molecular model of muscle contraction. T. A. J. Duke. Proc Natl Acad Sci U S A. 1999 Mar 16;96(6):2770-2775. PMC15844, Figure 1
Pathway figure: Biochemical cycle of myosin, showing the conformation of the head domain that corresponds to each chemical state
